Interferon alpha receptor-ligand complex, IFNA17 variant
Organism: Homo sapiens
Complex Portal accession: CPX-6005
Also called: Type I interferon receptor-ligand complex; Type I IFN receptor-ligand complex; Interferon alpha beta receptor-ligand complex; IFNAR complex
Assembly: Heterotrimer

Receptor-ligand complex whose formation is triggered in response to viruses, bacteria or microbial nucleic acids to engage downstream signalling pathways that activate innate and adaptive immune responses. Following complex assembly TYK2 (P29597) and/or members of the JAK family of tyrosine-protein kinases are activated by reciprocal transphosphorylation. Subsequently, they phosphorylate several tyrosine residues in the membrane-distal, intracellular domains of IFNAR1 and IFNAR2, which, in turn, recruit further effector proteins that propagate downstream signalling.

Properties: There are three different types of IFNs (I–III), and the type I IFNs are the largest family. It can be divided into five classes (IFN-alpha, beta, epsilon, kappa and omega), of which IFN-alpha can be further divided into 12 subtypes (IFNA1,2,4,5,6,7,8,10,14,16,17,21). IFNAR1 and IFNAR2 are present as monomers at the plasma membrane of unstimulated cells. Upon stimulus induction (e.g. viral infection), type I IFNs bind IFNAR1 and IFNAR2 triggering the formation of an active signalling complex.

Gene Ontology: type I interferon signaling pathway (GO:0060337); type I interferon receptor activity (GO:0004905); cellular response to virus (GO:0098586); protein tyrosine kinase activity (GO:0004713)

Components:
- IFNA17 (Interferon alpha-17, UniProt P01571), 1 copy
- IFNAR1 (Interferon alpha/beta receptor 1, UniProt P17181), 1 copy
- IFNAR2 (Interferon alpha/beta receptor 2, UniProt P48551), 1 copy

Evidence: biological system reconstruction evidence based on paralogy evidence used in manual assertion (ECO:0005546)
References: PMID 30936491, PMID 23046138